caspase 9
KEGG ortholog K04399
Symbol: CASP9
EC: 3.4.22.62

Pathways
  Platinum drug resistance (map01524)
  p53 signaling pathway (map04115)
  PI3K-Akt signaling pathway (map04151)
  Apoptosis (map04210)
  Apoptosis - multiple species (map04215)
  VEGF signaling pathway (map04370)
  Thyroid hormone signaling pathway (map04919)
  Alzheimer disease (map05010)
  Parkinson disease (map05012)
  Amyotrophic lateral sclerosis (map05014)
  Huntington disease (map05016)
  Prion disease (map05020)
  Pathways of neurodegeneration - multiple diseases (map05022)
  Pathogenic Escherichia coli infection (map05130)
  Legionellosis (map05134)
  Toxoplasmosis (map05145)
  Tuberculosis (map05152)
  Hepatitis C (map05160)
  Hepatitis B (map05161)
  Measles (map05162)
  Human cytomegalovirus infection (map05163)
  Influenza A (map05164)
  Kaposi sarcoma-associated herpesvirus infection (map05167)
  Herpes simplex virus 1 infection (map05168)
  Epstein-Barr virus infection (map05169)
  Human immunodeficiency virus 1 infection (map05170)
  Pathways in cancer (map05200)
  Colorectal cancer (map05210)
  Pancreatic cancer (map05212)
  Endometrial cancer (map05213)
  Prostate cancer (map05215)
  Small cell lung cancer (map05222)
  Non-small cell lung cancer (map05223)
  Viral myocarditis (map05416)
  Lipid and atherosclerosis (map05417)

Functional classification
  KEGG Orthology (KO) > Brite Hierarchies > Protein families: metabolism > Protein phosphatases and associated proteins
  KEGG Orthology (KO) > Brite Hierarchies > Protein families: metabolism > Peptidases and inhibitors
  Enzymes > 3. Hydrolases > 3.4  Acting on peptide bonds (peptidases) > 3.4.22  Cysteine endopeptidases > 3.4.22.62  caspase-9
  Protein phosphatases and associated proteins > Protein serine/threonine phosphatases > Phosphoprotein phosphatases (PPPs) > Protein phosphatase-1 > PP1-interacting proteins (PIPs)
  Peptidases and inhibitors > Cysteine peptidases > Family C14: caspase family

Genes in model organisms
  Homo sapiens (human): CASP9
  Mus musculus (house mouse): Casp9
  Rattus norvegicus (rat): Casp9
  Danio rerio (zebrafish): casp9

References
  Srinivasula SM et al. Identification of an endogenous dominant-negative short isoform of caspase-9 that can regulate apoptosis. Cancer Res 59:999-1002 (1999)
  Duan H et al. ICE-LAP6, a novel member of the ICE/Ced-3 gene family, is activated by the cytotoxic T cell protease granzyme B. J Biol Chem 271:16720-4 (1996) PMID:8663294
  Raina D et al. c-Abl tyrosine kinase regulates caspase-9 autocleavage in the apoptotic response to DNA damage. J Biol Chem 280:11147-51 (2005) doi:10.1074/jbc.M413787200
